Organism: Mus musculus

Ligands in cell-cell communication lists:
1. Prl (Prolactin): listed by Baccin 2020, Cain 2020, CellChatDB v2, CellTalkDB, ConnectomeDB2025, LIANA mouse consensus, NicheNet v1, Yuzwa 2016; PRL signalling; secreted signaling; KEGG: mmu04060; inferred from the human pair; secreted ligand; curators' verdict: not expressed; PMID 23192981, 28245452, 24745142, 19535262, 25472542, 22325776, 2558309, 11356126, 9626554, 10966654, 7984244
2. Gh: listed by Cain 2020, CellChatDB v2, ConnectomeDB2025, LIANA mouse consensus, NicheNet v1, Yuzwa 2016; GH signalling; secreted signaling; inferred from the human pair; PMID 23192981, 7984244, 9556914
3. Hbegf (Proheparin-binding EGF-like growth factor): listed by Cain 2020, LIANA mouse consensus, NicheNet v1, OmniPath ligrecextra; predicted; PMID 32196115
4. Prl3b1 (Prolactin-3B1): listed by Cain 2020, CellTalkDB; PMID 28245452
5. Prl3d1 (Prolactin-3D1): listed by Cain 2020, CellTalkDB; PMID 28245452
6. Gh1 (Somatotropin): listed by OmniPath ligrecextra; stimulation; PMID 10966654, 9556914, 23192981, 20053995, 17145710, 7984244, 15082796, 31100495, 16546209, 27003442, 29145629, 23331499, 24243840
7. Impg2 (Interphotoreceptor matrix proteoglycan 2): listed by LIANA mouse consensus
8. Prl2a1 (Prolactin-2A1): listed by CellTalkDB; PMID 28245452
9. Prl2b1 (Prolactin-2B1): listed by CellTalkDB; PMID 28245452
10. Prl2c1: listed by CellTalkDB; PMID 28245452
11. Prl2c2 (Prolactin-2C2): listed by CellTalkDB; PMID 28245452
12. Prl2c3 (Prolactin-2C3): listed by CellTalkDB; PMID 28245452
13. Prl2c5 (Prolactin-2C5): listed by CellTalkDB; PMID 28245452
14. Prl3a1: listed by CellTalkDB; PMID 28245452
15. Prl3c1 (Prolactin-3C1): listed by CellTalkDB; PMID 28245452
16. Prl3d2: listed by CellTalkDB; PMID 28245452
17. Prl3d3: listed by CellTalkDB; PMID 28245452
18. Prl4a1 (Prolactin-4A1): listed by CellTalkDB; PMID 28245452
19. Prl5a1 (Prolactin-5A1): listed by CellTalkDB; PMID 28245452
20. Prl6a1 (Prolactin-6A1): listed by CellTalkDB; PMID 28245452
21. Prl7a1 (Prolactin-7A1): listed by CellTalkDB; PMID 28245452
22. Prl7a2 (Prolactin-7A2): listed by CellTalkDB; PMID 28245452
23. Prl7b1 (Prolactin-7B1): listed by CellTalkDB; PMID 28245452
24. Prl7c1 (Prolactin-7C1): listed by CellTalkDB; PMID 28245452
25. Prl7d1 (Prolactin-7D1): listed by CellTalkDB; PMID 28245452
26. Prl8a1: listed by CellTalkDB; PMID 28245452
27. Prl8a6 (Prolactin-8A6): listed by CellTalkDB; PMID 28245452
28. Prl8a8 (Prolactin-8A8): listed by CellTalkDB; PMID 28245452
29. Prl8a9 (Prolactin-8A9): listed by CellTalkDB; PMID 28245452

Receptor: Prlr
Protein name: Prolactin receptor